CDS1 (Homo sapiens): relations recorded in HumanCyc
The pairs below are inferred automatically from reactions and complexes. Any citations are for those, not for the pair itself.

CDS1 catalyses a step that follows the step catalysed by AGK [PMID 9115637]; CTPS1 [PMID 3718705, 9115637, 9407135, 10899599, 16179339, 16820675]; CTPS2 [PMID 3718705, 9115637, 9407135, 10899599, 16179339, 16820675]; DGKA [PMID 9115637]; DGKB [PMID 9115637]; DGKD [PMID 9115637]; DGKE [PMID 9115637]; DGKG [PMID 9115637]; DGKH [PMID 9115637]; DGKI [PMID 9115637]; DGKK [PMID 9115637]; DGKQ [PMID 9115637]; DGKZ [PMID 9115637]; GPLD1 [PMID 9115637]; NAPEPLD [PMID 9115637, 16527816]; NME1 [PMID 9115637, 9924799]; NME2 [PMID 9115637, 9924799]; NME2P1 [PMID 9115637]; NME3 [PMID 9115637]; NME4 [PMID 9098850, 9115637]; NME5 [PMID 9115637]; NME6 [PMID 9115637]; NME7 [PMID 9115637]; PLD1 [PMID 3718705, 8530346, 9115637, 9407135, 9582313, 20359546]; PLD2 [PMID 3135804, 3718705, 8530346, 9115637, 9395408, 9407135 and 2 more].
CDS1 catalyses a step that follows the step catalysed by PLD3 [PMID 9115637]; PLD4 [PMID 9115637]; PLD6 [PMID 9115637].
CDS1 catalyses a step that precedes the step catalysed by CDIPT [PMID 2425833, 3718705, 8110188, 9115637, 9407135]; CRLS1 [PMID 9115637, 10799718, 16457353]; PGS1 [PMID 9115637, 10799718].